Predicted human protein complexes, hu.MAP 2.0, confidence level 4 of 5 (1 is the highest)

Complex 02800: CEP162, IQGAP1, PDCD4, YWHAE, YWHAH, YWHAG, YWHAQ, SFN
Complex 02801: C11orf54, TIMM44, HYI
Complex 02802: CCDC25, FBXO48, GIPC2, RRM2B, RRM1
Complex 02807: JAKMIP1, CLIP4, MYORG
Complex 02812: PPP2R2D, FBXL16, FOXC2, ATOSA, FOXC1
Complex 02814: TMPRSS11B, ADAM33, HMOX1
Complex 02820: XRCC1, POLB, LIG3, PNKP
Complex 02826: ALKBH8, ATPAF2, TIMP2, FECH, MMP2
Complex 02829: MARCHF5, LAMP3, NEK6
Complex 02834: GTF2IRD2B, GTF2IRD1, GTF2IRD2, GTF2I
Complex 02837: EFTUD2, HUWE1, DDX23
Complex 02838: EPS8L2, CMC1
Complex 02843: PPM1M, VEGFB
Complex 02852: NDUFAF8, NDUFAF5
Complex 02854: ARHGEF38, CLASP2, CLASP1
Complex 02855: TPD52L2, CACYBP, EIF5A2, YARS1, NARS1, ACAA2, FKBP4, CDV3, EZR, CRK, RDX, MSN
Complex 02856: COL13A1, COL25A1, COL4A6, COL4A1, PLOD1
Complex 02862: TMEM230, MBLAC2, CLCN7
Complex 02865: ZFYVE27, ENTR1
Complex 02870: RPL22L1, RPL36AL, DIRAS3, NAP1L1
Complex 02871: FAM171A2, FAM171A1, FAM171B
Complex 02872: ZFPM1, DEFA6, PZP
Complex 02873: CLYBL, GCAT, AGXT, NAGA, CAT
Complex 02875: REX1BD, PSMD14
Complex 02882: PSTPIP2, PTPN12, PXN
Complex 02888: MACROH2A2, H2BC13, BAHD1, H2BC1, H2AZ1
Complex 02892: SART3, SBNO1, RPS26P11
Complex 02894: PABPC3, GALK2, GALM
Complex 02895: RARS2, ACADM, AASS
Complex 02896: WNT5A, WNT7B, WNT7A, WNT4, WLS
Complex 02898: METTL6, STIM1, RNF41, PLS1, LCP1
Complex 02899: SRPK2, NAT10, DDX18, SRPK1, RRP9
Complex 02900: CCDC183, RABEP1, TEDC1, TMF1, RUNDC1
Complex 02901: DNAJB5, RNF215, KCNC3, KCNC1, KCNC4
Complex 02906: SERPINA5, EPSTI1
Complex 02912: TPD52L2, CACYBP, YTHDF1, ACAA2, FKBP4, CDV3, EZR, RDX, MSN
Complex 02918: CPNE2, HIP1R, USP24, HIP1, EBF3
Complex 02919: PLPPR3, PLPPR1, CHRND, PLPP3, PLPP2
Complex 02922: MAGOHB, RBM8A, CCDC9, SAP18, NKTR, PPIG
Complex 02923: ADAM30, MUSK